L-cysteine biosynthesis in Pseudotsuga menziesii (Douglas-fir) (Abies menziesii)

Class: Amino-acid biosynthesis

Sub-pathway: L-cysteine from L-serine
Step 1 of 2: Probable serine acetyltransferase, UniProt P85931, EC 2.3.1.30
  L-serine + acetyl-CoA = O-acetyl-L-serine + CoA [RHEA:24560]
  Evidence for the pathway: by similarity
